MNXR159588: Transport of MetAsntyr, Extracellular

Reaction: PMF [side 1] + Methionyl-Asparaginyl-Tyrosine [side 1] = PMF [side 2] + Methionyl-Asparaginyl-Tyrosine [side 2]
Mass and charge balanced. Transport between compartments.
Compounds:
- PMF (MNXM01; mnx:PMF), H, charge 1, SMILES [H+]
- Methionyl-Asparaginyl-Tyrosine (MNXM744794; biggM:metasntyr), C18H26N4O6S, charge 0, SMILES CSCC[C@@H](N)C(=O)N[C@@H](CC(N)=O)C(=O)N[C@H](CC1=CC=C(O)C=C1)C(=O)O

The same reaction in each source database:
- BiGG METASNTYRt (Transport of MetAsntyr, Extracellular): H+ [cytosol] + Methionyl-Asparaginyl-Tyrosine [cytosol] = H+ [extracellular] + Methionyl-Asparaginyl-Tyrosine [extracellular]
- VMH METASNTYRt: h [extracellular] + Methionyl-Asparaginyl-Tyrosine [extracellular] => h [cytosol] + Methionyl-Asparaginyl-Tyrosine [cytosol]
